# ITGB2 (integrin subunit beta 2)

Organism: Homo sapiens
Source: OmniPath curated transcription factor targets

Targets, with the resources that list them (1):
- YAP1 (Yes1 associated transcriptional regulator): KEGG
